Scorpion Venoms
Xenopus laevis, Comparative Toxicogenomics Database, MeSH D012604

Scorpion Venoms results in decreased activity of protein:
- CFTR (PMID 15240343)
